Possible Homo sapiens genes, matched automatically to the figure's text: PARP1, TNKS2, RNF146, HIF1A

Caption: Strategies for targeting the PARdU signaling pathway for cancer treatments
Paper: Targeting the PARylation-Dependent Ubiquitination Signaling Pathway for Cancer Therapies. Daoyuan Huang, et al. Biomolecules. 2025 Feb;15(2). PMC11852910, F5
Pathway figure: Targeting the PARylation-Dependent Ubiquitination Signaling Pathway for Cancer Therapies
